RHEA:35099: fusidate(in) + H(+)(out) = fusidate(out) + H(+)(in)

Left side:
- fusidate (inside): CHEBI:71321; formula C31H47O6, charge -1; SMILES CC(=O)O[C@H]1C[C@@]2(C)[C@@H](C[C@@H](O)[C@H]3[C@@]4(C)CC[C@@H](O)[C@@H](C)[C@@H]4CC[C@@]32C)/C1=C(\CCC=C(C)C)C(=O)[O-]
- H(+) [hydron] (outside): CHEBI:15378; formula H, charge 1; SMILES [H+]
Right side:
- fusidate (outside): CHEBI:71321; formula C31H47O6, charge -1; SMILES CC(=O)O[C@H]1C[C@@]2(C)[C@@H](C[C@@H](O)[C@H]3[C@@]4(C)CC[C@@H](O)[C@@H](C)[C@@H]4CC[C@@]32C)/C1=C(\CCC=C(C)C)C(=O)[O-]
- H(+) [hydron] (inside): CHEBI:15378; formula H, charge 1; SMILES [H+]
Reaction SMILES (left to right): [H][C@@]12[C@H](O)C[C@@]3([H])/C(=C(\CCC=C(C)C)C(=O)[O-])[C@@H](OC(C)=O)C[C@]3(C)[C@@]1(C)CC[C@@]1([H])[C@H](C)[C@H](O)CC[C@]21C.[H+]>>[H][C@@]12[C@H](O)C[C@@]3([H])/C(=C(\CCC=C(C)C)C(=O)[O-])[C@@H](OC(C)=O)C[C@]3(C)[C@@]1(C)CC[C@@]1([H])[C@H](C)[C@H](O)CC[C@]21C.[H+]
Status: approved, transport across a membrane, chemically balanced.

Literature: PMID:13129936, PMID:20212112
